A KEGG ortholog group

This ortholog is integrin alpha FG-GAP repeat containing protein 3.
KEGG ortholog K17258
Symbol: ITFG3

[Genes in model organisms]
* Homo sapiens (human): FAM234A
* Rattus norvegicus (rat): Fam234a
